Module-first framework linking murine CRS/CRSwNP-like induction paradigms to targetable epithelial–immune–stromal circuits and standardized readouts
Chronic Rhinosinusitis with Nasal Polyps: A “Module-First” Review of Murine Models and Chemical Interventions. Yunfei Gao, et al. Molecules. 2026 Mar;31(5). PMC12985795, F1

A module-first framework linking murine CRS/CRSwNP-like induction paradigms to targetable epithelial–immune–stromal circuits and standardized readouts. To read this figure, start from the left (clinical/endotype context) and follow the arrows to induction triggers and the dominant pathway module engaged; the bottom workflow indicates the intended sequence: select model → define module → apply perturbation → quantify with standardized readouts. Module-first framework for causal dissection of murine CRS/CRSwNP-like disease. Controlled sinonasal exposures (e.g., HDM/OVA, SEB/proteases, innate triggers) induce epithelial barrier injury and impaired mucociliary clearance, leading to alarmin release (TSLP, IL-25, IL-33) and engagement of immune polarization modules (type 2-dominant; type 1/type 3; mixed endotypes). These modules converge on a stromal remodeling effector layer characterized by edema, fibrin deposition/fibrinolysis imbalance, MMP/TIMP dysregulation, fibroblast activation, and polypoid remodeling with persistence loops. Bottom workflow: model selection → target module definition → timed perturbation (genetic/pharmacologic) → standardized readouts (lesion rubric, histology, biomarkers). Abbreviations: CRS, chronic rhinosinusitis; CRSwNP, chronic rhinosinusitis with nasal polyps; HDM, house dust mite; OVA, ovalbumin; SEB, staphylococcal enterotoxin B; TSLP, thymic stromal lymphopoietin; MMP, matrix metalloproteinase; TIMP, tissue inhibitor of metalloproteinases

Possible Homo sapiens genes, matched automatically to the figure's text: IL25, TSLP, IL33
